# mediator of RNA polymerase II transcription subunit 10
KEGG ortholog K15151
Symbol: MED10, NUT2

Functional classification:
KEGG Orthology (KO) > Brite Hierarchies > Protein families: genetic information processing > Transcription machinery
Transcription machinery > Eukaryotic type > RNA polymerase II system > Mediator complex > Middle

Genes in model organisms:
Homo sapiens (human): MED10
Mus musculus (house mouse): Med10
Drosophila melanogaster (fruit fly): MED10
Caenorhabditis elegans (nematode): mdt-10
Saccharomyces cerevisiae (budding yeast): NUT2
Arabidopsis thaliana (thale cress): AT1G26665, MED10A
Rattus norvegicus (rat): Med10
Danio rerio (zebrafish): med10
Schizosaccharomyces pombe (fission yeast): med10
Oryza sativa japonica (Japanese rice): 4347648

References:
Kang JS et al. The structural and functional organization of the yeast mediator complex. J Biol Chem 276:42003-10 (2001) PMID:11555651
